Tubocurarine
Sus scrofa, Comparative Toxicogenomics Database, MeSH D014403

Tubocurarine affects the activity of protein:
- TAC1 (PMID 11877319)
